A lipid-related gene of Macaca mulatta (LIPID MAPS Proteome Database).

EC Number: 3.1.4.11
Catalytic Activity: 1-phosphatidyl-1D-myo-inositol 4,5- bisphosphate + H(2)O = 1D-myo-inositol 1,4,5-trisphosphate + diacylglycerol.
Similarity: Contains 1 C2 domain.
Similarity: Contains 1 PI-PLC X-box domain.
Similarity: Contains 1 PI-PLC Y-box domain.
Similarity: Contains 1 SH3 domain.
Similarity: Contains 2 PH domains.
Similarity: Contains C2 domain.
Similarity: Contains Cdomain.
Similarity: Contains PH domain.
Similarity: Contains PI-PLC X-box domain.
Similarity: Contains PI-PLC Y-box domain.
KEGG pathways: B cell receptor signaling pathway; Calcium signaling pathway; Epstein-Barr virus infection; ErbB signaling pathway; Fc epsilon RI signaling pathway; Fc gamma R-mediated phagocytosis; Glioma; HIF-1 signaling pathway; Inflammatory mediator regulation of TRP channels; Inositol phosphate metabolism; Inositol phosphate metabolism, PI=> PIP2 => Ins(1,4,5)P3 => Ins(1,3,4,5)P4; Leukocyte transendothelial migration; Metabolic pathways; MicroRNAs in cancer; Natural killer cell mediated cytotoxicity; Neurotrophin signaling pathway; NF-kappa B signaling pathway; Non-small cell lung cancer; Osteoclast differentiation; Pathways in cancer; Phosphatidylinositol signaling system; Platelet activation; Proteoglycans in cancer; Ras signaling pathway; Thyroid hormone signaling pathway; VEGF signaling pathway
GO function: phosphatidylinositol phospholipase C activity (ISS); signal transducer activity (IEA)
GO process: activation of store-operated calcium channel activity (IEA); B cell receptor signaling pathway (IEA); follicular B cell differentiation (IEA); inositol trisphosphate biosynthetic process (IEA); intracellular signal transduction (IEA); negative regulation of programmed cell death (IEA); phosphatidylinositol biosynthetic process (ISS); phospholipid catabolic process (IEA); regulation of gene expression (IEA); release of sequestered calcium ion into cytosol (ISS); response to lipopolysaccharide (IEA); T cell receptor signaling pathway (IEA)
GO component: cytosol (IEA); extracellular vesicular exosome (IEA); plasma membrane (ISS)
Domains: 1-phosphatidylinositol 4,5-bisphosphate phosphodiesterase gamma-2; C2 domain; PLC-like phosphodiesterase, TIM beta/alpha-barrel domain; Phosphatidylinositol-4, 5-bisphosphate phosphodiesterase gamma; Phosphoinositide phospholipase C family; Phospholipase C, phosphatidylinositol-specific , X domain; Phospholipase C, phosphatidylinositol-specific, Y domain; Phospholipase C, phosphoinositol-specific, EF-hand-like; Pleckstrin homology domain; Pleckstrin homology-like domain; SH2 domain; SH3_domain

This is PLCG2, phospholipase C, gamma 2 (phosphatidylinositol-specific) (Macaca mulatta).